Reaction: oryzalexin D + an oxidized flavin + H2O = 7beta-hydroxy-ent-sandaracopimaradiene + a reduced flavin + O2
Not balanced or not checked.

The same reaction in each source database:
- MetaCyc: 7beta-hydroxy-ent-sandaracopimaradiene + a reduced [NADPH-hemoprotein reductase] + dioxygen => oryzalexin D + an oxidized [NADPH-hemoprotein reductase] + H2O

Names: 7beta-hydroxy-sandaracopimradiene hydroxylase
EC numbers: 1.14.14
Source identifiers: MetaCyc RXN-15441
MetaNetX MNXR119365
